MNXR118105: cichoriin transglucosylase (6-O-glucosyltransferase activity)

Reaction: esculin (MNXM1363624) + H2O (WATER) = D-glucose (MNXM1364061) + esculetin (MNXM8593)
Mass and charge balanced.
EC numbers: 2.4.1

The same reaction in each source database:
- MetaCyc RXN-13470 (cichoriin transglucosylase (6-O-glucosyltransferase activity)): esculin + H2O <=> esculetin + D-glucopyranose
- ModelSEED rxn48128 (cichoriin transglucosylase (6-O-glucosyltransferase activity)): H2O + Esculin = D-Glucose + Esculetin
